DUXA (Homo sapiens): relations recorded in Comparative Toxicogenomics Database

DUXA is affected by Arsenic [PMID 25304211]; Resveratrol [PMID 23557933]; aflatoxin B1 [PMID 27153756]; bisphenol A [PMID 31601247]; cisplatin [PMID 27392435]; iron dichloride [PMID 35984750].